RHEA:57936: isopyridoxal dehydrogenase (5-pyridoxate-forming)

Enzyme classification: EC 1.2.1.102, isopyridoxal dehydrogenase (5-pyridoxate-forming)
Equation: isopyridoxal + NAD(+) + H2O = 5-pyridoxate + NADH + 2 H(+)
Left side:
- isopyridoxal: CHEBI:17889; formula C8H9NO3, charge 0; SMILES Cc1ncc(C=O)c(CO)c1O
- NAD(+) [NAD(1−)]: CHEBI:57540; formula C21H26N7O14P2, charge -1; SMILES NC(=O)c1ccc[n+]([C@@H]2O[C@H](COP(=O)([O-])OP(=O)([O-])OC[C@H]3O[C@@H](n4cnc5c(N)ncnc54)[C@H](O)[C@@H]3O)[C@@H](O)[C@H]2O)c1
- H2O [water]: CHEBI:15377; formula H2O, charge 0; SMILES O
Right side:
- 5-pyridoxate: CHEBI:30960; formula C8H8NO4, charge -1; SMILES Cc1ncc(C(=O)[O-])c(CO)c1O
- NADH [NADH(2−)]: CHEBI:57945; formula C21H27N7O14P2, charge -2; SMILES NC(=O)C1=CN([C@@H]2O[C@H](COP(=O)([O-])OP(=O)([O-])OC[C@H]3O[C@@H](n4cnc5c(N)ncnc54)[C@H](O)[C@@H]3O)[C@@H](O)[C@H]2O)C=CC1
- 2 x H(+) [hydron]: CHEBI:15378; formula H, charge 1; SMILES [H+]
Reaction SMILES (left to right): CC1=C(O)C(CO)=C(C=O)C=N1.NC(=O)C1=CC=C[N+]([C@@H]2O[C@H](COP(=O)([O-])OP(=O)([O-])OC[C@H]3O[C@@H](N4C=NC5=C4N=CN=C5N)[C@H](O)[C@@H]3O)[C@@H](O)[C@H]2O)=C1.[H]O[H]>>CC1=NC=C(C(=O)[O-])C(CO)=C1O.NC(=O)C1=CN([C@@H]2O[C@H](COP(=O)([O-])OP(=O)([O-])OC[C@H]3O[C@@H](N4C=NC5=C4N=CN=C5N)[C@H](O)[C@@H]3O)[C@@H](O)[C@H]2O)C=CC1.[H+].[H+]
Status: approved, chemically balanced.
Gene Ontology function: GO:0019108 aryl-aldehyde dehydrogenase (NAD+) activity
Cross-references: MetaCyc RXN-19620
Specific form of: an aromatic aldehyde + NAD(+) + H2O = an aromatic carboxylate + NADH + 2 H(+) (RHEA:11804)

Literature: PMID:3533936
